Organism: Saccharomyces cerevisiae S288C
Source: YHTP2008, clusters from affinity purification and mass spectrometry

Subunits:
RAI1
RAT1
RTT103

Related known complex: RNA Degradation Complex

Complex: High-throughput cluster 190